S-adenosylmethionine synthetase (gene MAT2A, UniProt A7E3T7, BMDBP00174)

Organism: Bos taurus
Type: enzyme
General function: Coenzyme transport and metabolism
Specific function: Catalyzes the formation of S-adenosylmethionine from methionine and ATP.

Pathways
Amino-acid biosynthesis; S-adenosyl-L-methionine biosynthesis; S-adenosyl-L-methionine from L-methionine: step 1/1

Associated metabolites
Pyrophosphate; Magnesium; Potassium; Cobalt; L-Methionine; S-Adenosylmethionine; Phosphate